Relations of Homo sapiens MIR34AHG in Comparative Toxicogenomics Database, through Pathway Commons

MIR34AHG is affected by BKM120 [PMID 36139627]; S-(1,2-dichlorovinyl)-L-cysteine [PMID 35811015]; acrylamide [PMID 32763439]; benzo[a]pyrene [PMID 30157460, 32234424]; lipopolysaccharide [PMID 35811015]; mono(2-ethylhexyl) phthalate [PMID 36695872]; sotorasib [PMID 36139627]; trametinib [PMID 36139627].